Nfkbiz (MGI:MGI:1931595)
GO-CAM causal activity model. Organism: Mus musculus.

Annotated activities:
- Nfkbiz acts causally upstream of or within inflammatory response [direct assay: PMID 11086164]
Other statements:
- Nfkbiz (located in nucleus) [direct assay: PMID 11086164]